Molecular Pathways of Pyroptosis in Atherosclerosis
The Molecular Pathways of Pyroptosis in Atherosclerosis. Dan Song, et al. Front Cell Dev Biol. 2022;10:824165. PMC8884404, F1

The canonical pathway and non-canonical pathway of pyroptosis. Pyroptosis is a novel pro-inflammatory regulator of cell death. Depending on the key molecular patterns involved in the activation and execution steps, they can be divided into the canonical pathway and non-canonical pathway. In the caspase1-dependent pyroptosis pathway, cells can activate inflammatory vesicles to trigger pyroptosis in response to multiple factors, activating the respective inflammatory vesicles (including NLRP3, AIM2 or pyrin) through the action of PAMPs and DAMPs; NLRP3 recruits ASC and pro-caspase-1 through various pathways, causing activation of caspase-1 and maturation and secretion of pro-inflammatory cytokines such as IL-1β and IL-18. GSDMD-N is formed by the cleavage of inflammatory cystathione, triggering the rupture of cell membranes and promoting the release of inflammatory factors, cell swelling and pytoptosis. In the non-canonical pathway, the Gram-negative bacterial cell wall fraction LPS activates caspase 4/5/11, which mediates pyroptosis by directly triggering pyroptosis through the cleavage of GSDMD. NLRP3: NOD-like receptor protein 3; AIM2: in melanoma 2; PAMPs: pathogen-associated molecular patterns; DAMPs: danger-associated molecular patterns; GSDMD: gasdermin D; LPS: lipopolysaccharide.

Text mining of the figure suggests these Homo sapiens genes: RHOA, GSDMD, NLRP3, AIM2
